Data on one enzyme class from the literature (BRENDA)
Reaction: ADP + D-ribose 5-phosphate = phosphate + ADP-D-ribose
Reaction and mechanism in Euglena gracilis: ADP + D-ribose 5-phosphate = phosphate + ADP-D-ribose (ping-pong reaction mechanism) [Evans 1966]
Natural substrates and products in Euglena gracilis: phosphate + ADP-ribose => ADP + D-ribose 5-phosphate [Evans 1966, Stern 1966]; phosphate + ADP-ribose -> ADP + D-ribose 5-phosphate [Evans 1971]
Substrates and products in Euglena gracilis: no activity with CDP, GDP, UDP, ADP-glucose and UDP-glucose [Evans 1966, Stern 1966]; no activity with crude polyadenylic acid, RNA from Euglena, and NAD(H), NADP(H), coenzyme A, FAD [Evans 1966]; phosphate + ADP <=> ADP + phosphate (IDP can replace ADP with 16% efficiency) [Evans 1966, Stern 1966]; phosphate + ADP-ribose => ADP + D-ribose 5-phosphate (highly specific) [Evans 1966, Stern 1966]; phosphate + deamino-NAD+ -> ? (inosine diphosphoribose, not adenosine triphosphoribose) [Evans 1966]; no activity with AMP and ATP [Stern 1966]; phosphate + ADP <=> ADP + phosphate (ADP/phosphate-exchange reaction, inorganic phosphate is incorporated into terminal position of ADP) [Stern 1966]
Metals and ions in Euglena gracilis: no metal ion requirement [Evans 1966, Evans 1971]; no Mn2+ or Mg2+ requirement [Stern 1966]
Activators (+) in Euglena gracilis: no activation by EDTA [Stern 1966]
Inhibitors (-) in Euglena gracilis: ADP-ribose (competitive to phosphate) [Evans 1966]; Ag2+ [Evans 1966]; D-ribose 5-phosphate (competitive to phosphate with ADP, noncompetitive to phosphate with ADP-ribose) [Evans 1966]; deoxyribose 5-phosphate (ADP/phosphate-exchange) [Evans 1966]; no inhibition by CN-, 1,10-phenanthroline, 2,2'-dipyridyl, ribose 1-phosphate, ribose 1,5-diphosphate, glucose 1-phosphate, glucose 6-phosphate; no inhibition by NADP+, EDTA, ribose [Evans 1966]; PCMB (ADP/phosphate-exchange, reversible by cysteine) [Evans 1966]; SeO42- [Evans 1966]; ADP (weak, ADP-ribose phosphorolysis) [Stern 1966]; AMP (kinetics) [Stern 1966]; arsenate (kinetics) [Stern 1966]; ATP (kinetics) [Stern 1966]; D-ribose 5-phosphate (kinetics) [Stern 1966]; IDP (weak, ADPribose phosphorolysis) [Stern 1966]; no inhibition by adenosine, deoxyadenosine, 3'-AMP, CMP, CDP, UDP, NADH, NAD+, ADPglucose, UDPglucose, IAA, NEM; no inhibition by NADP+, EDTA, ribose [Stern 1966]; PCMB (ADP/phosphate-exchange and ADPribose phosphorolysis) [Stern 1966, Evans 1971]; AMP [Evans 1971]; arsenate [Evans 1971]; ATP [Evans 1971]; D-ribose 5-phosphate [Evans 1971]
Ki in Euglena gracilis: 0.11 mM for D-ribose 5-phosphate (pH 7.8, 30°C) [Evans 1966, Evans 1971]; 0.11 mM for D-ribose 5-phosphate (ADP/phosphate-exchange reaction) [Evans 1966, Stern 1966, Evans 1971]; 4 mM for D-ribose 5-phosphate (phosphorolysis, pH 7.8, 30°C) [Evans 1966]; 0.09 mM for D-ribose 5-phosphate (phosphorolysis) [Stern 1966, Evans 1971]; 0.09 mM for D-ribose 5-phosphate (pH 7.8, 35°C) [Stern 1966]; 0.11 mM for D-ribose 5-phosphate (pH 7.8, 35°C) [Stern 1966]; 0.41 mM for arsenate (pH 7.8, 35°C) [Stern 1966]; 0.41 mM for arsenate (ADP/phosphate-exchange reaction) [Stern 1966, Evans 1971]; 0.57 mM for arsenate (phosphorolysis) [Stern 1966, Evans 1971]; 0.57 mM for arsenate (pH 7.8, 35°C) [Stern 1966]; 1 mM for AMP (phosphorolysis) [Stern 1966, Evans 1971]; 1 mM for AMP (pH 7.8, 35°C) [Stern 1966]; 1.3 mM for ATP (pH 7.8, 35°C) [Stern 1966]; 1.3 mM for ATP (ADP/phosphate-exchange reaction) [Stern 1966, Evans 1971]; 1.5 mM for AMP (pH 7.8, 35°C) [Stern 1966]; 1.5 mM for AMP (ADP/phosphate-exchange reaction) [Stern 1966, Evans 1971]; 2.9 mM for ATP (phosphorolysis) [Stern 1966, Evans 1971]; 2.9 mM for ATP (pH 7.8, 35°C) [Stern 1966]; 0.09 mM for D-ribose 5-phosphate (pH 7.8, 30°C) [Evans 1971]; 0.41 mM for arsenate (pH 7.8, 30°C) [Evans 1971]; 0.57 mM for arsenate (pH 7.8, 30°C) [Evans 1971]; 1 mM for AMP (pH 7.8, 30°C) [Evans 1971]; 1.3 mM for ATP (pH 7.8, 30°C) [Evans 1971]; 1.5 mM for AMP (pH 7.8, 30°C) [Evans 1971]; 2.9 mM for ATP (pH 7.8, 30°C) [Evans 1971]
KM in Euglena gracilis: kinetic study [Evans 1966]; 0.04 mM for ADP-ribose (pH 7.8, 30°C) [Evans 1966, Evans 1971]; 0.4 mM for phosphate (pH 7.8, 30°C) [Evans 1966, Evans 1971]; 0.6 mM for ADP (pH 7.8, 30°C) [Evans 1966]; 0.6 mM for ADP (ADP/phosphate exchange) [Evans 1966, Stern 1966, Evans 1971]; 0.05 mM for ADP-ribose (pH 7.8, 35°C) [Stern 1966]; 0.5 mM for phosphate (pH 7.8, 35°C) [Stern 1966]
Specific activity in Euglena gracilis: 1.3 µmol/min/mg (partially purified enzyme) [Evans 1966, Evans 1971]; 0.51 µmol/min/mg (partially purified enzyme) [Stern 1966]
Localisation in Euglena gracilis: cytosol [Evans 1966, Stern 1966, Evans 1971]
Source tissue in Euglena gracilis: cell culture (heterotrophically or autotrophically grown cells) [Evans 1966, Stern 1966, Evans 1971]; cell culture (UV-mutant cells incapable of forming chloroplasts) [Stern 1966]
pH optimum in Euglena gracilis: 7.5-7.8 (ADP/phosphate-exchange) [Evans 1966]; 8 (ADP-ribose phosphorolysis) [Evans 1966, Stern 1966]; 7.5 (ADP/phosphate-exchange) [Stern 1966]; 7.8-8 [Evans 1971]
pH range in Euglena gracilis: 6.4-8.1 (ADP/phosphate-exchange, about half-maximal activity at pH 6.4 and pH 8.1) [Evans 1966]; 6.8-9 (ADP-ribose phosphorolysis, about half-maximal activity at pH 6.8 and about 90% of maximal activity at pH 9.0) [Evans 1966]; 6.7-8.5 (ADP/phosphate-exchange, about 60% of maximal activity at pH 6.7 and about half-maximal activity at pH 8.5) [Stern 1966]; 6.8-9.4 (about half-maximal activity at pH 6.8 and pH 9.4) [Stern 1966]
Temperature optimum in Euglena gracilis: 50 °C [Stern 1966]
Temperature range in Euglena gracilis: 29-56 °C (about half-maximal activity at 29°C and 56°C) [Stern 1966]
Thermal stability in Euglena gracilis: 60 °C (3 min, inactivation) [Stern 1966]
Stability in Euglena gracilis: solution of lyophilized enzyme, 2 mg/ml, stable to repeated freeze-thaw cycles during 2 weeks [Stern 1966]
Storage in Euglena gracilis: frozen, fairly stable in the presence of EDTA [Evans 1966]; -15°C, undialyzed purified enzyme, lyophilized and placed under vacuum, 35% loss of activity within 2 months [Stern 1966]
Purification in Euglena gracilis: partial [Evans 1966, Stern 1966, Evans 1971]
Natural substrates and products in Ochromonas danica: phosphate + ADP-ribose => ADP + D-ribose 5-phosphate [Evans 1966]; phosphate + ADP-ribose -> ADP + D-ribose 5-phosphate [Evans 1971]
Substrates and products in Ochromonas danica: phosphate + ADP <=> ADP + phosphate (IDP can replace ADP with 16% efficiency) [Evans 1966]; phosphate + ADP-ribose -> ADP + D-ribose 5-phosphate [Evans 1966]; phosphate + deamino-NAD+ -> ? (inosine diphosphoribose, not adenosine triphosphoribose) [Evans 1966]
Specific activity in Ochromonas danica: low activity [Evans 1966, Evans 1971]
Localisation in Ochromonas danica: cytosol [Evans 1966, Evans 1971]
Source tissue in Ochromonas danica: cell culture [Evans 1966, Evans 1971]

Enzyme: EC 2.7.7.35: ribose-5-phosphate adenylyltransferase.
Class: Transferases > Transferring phosphorus-containing groups > Nucleotidyltransferases
Synonyms: adenosine diphosphoribose phosphorylase, adenylyltransferase, ribose 5-phosphate, ADP ribose phosphorylase
Protein in Euglena gracilis: green alga, strain Z [Evans 1966, Evans 1971]; var. bacillaris Pringsheim [Stern 1966]
Protein in Ochromonas danica: studied in [Evans 1966, Evans 1971]
Protein in no activity in Chlorella sp. / no activity in Gloeocapsa sp. / no activity in Pisum sativum / no activity in Spinacia oleracea: studied in [Evans 1966]
Protein in no activity in Chlorella pyrenoidosa: studied in [Stern 1966]

References:
[Evans 1966] Evans, W.R.; Pietro, A.S. Phosphorolysis of adenosine diphosphoribose (1966), Arch. Biochem. Biophys., 113, 236-244.
[Stern 1966] Stern, A.I.; Avron, M. An adenosine 5-diphosphate ribose:orthophosphate adenylyltransferase from Euglena gracilis (1966), Biochim. Biophys. Acta, 118, 577-591.
[Evans 1971] Evans, W.R. Adenosine diphosphoribose phosphorylase from Euglena gracilis (1971), Methods Enzymol., 23A, 566-570.